Pathway: pentose phosphate pathway
Organism: Debaryomyces hansenii (strain ATCC 36239 / CBS 767 / BCRC 21394 / JCM 1990 / NBRC 0083 / IGC 2968) (Yeast) (Torulaspora hansenii)

Class: Carbohydrate degradation

Sub-pathway: D-ribose 5-phosphate from D-ribulose 5-phosphate (non-oxidative stage)
Step 1 of 1: Ribose-5-phosphate isomerase, gene RKI1 (DEHA2A09328g), UniProt Q6BYI4, EC 5.3.1.6
  aldehydo-D-ribose 5-phosphate = D-ribulose 5-phosphate [RHEA:14657]
  Location: Cytoplasm
